Metabolism of cyclophosphamide, including metabolic activation and inactivation pathways of cyclophosphamide (Steinbrecht et al
Molecular mechanisms underlying cyclophosphamide-induced ovarian injury and protective strategies. Ehab E. Sharata, et al. Naunyn Schmiedebergs Arch Pharmacol. 2025 Sep 12;399(2). PMC12901320, F1

Metabolism of cyclophosphamide, including metabolic activation and inactivation pathways of cyclophosphamide (Steinbrecht et al. 2020)
